Caption: Biosynthesis and TLR2 activation by Ac-LP and lyso-LP chemotypes in Bacillus sp. (A) N-terminal lipoprotein tailoring pathways for lyso-LP (B. anthracis and B. cereus) and Ac-LP (B. subtilis) chemotypes modify a common free α-amino containing DA-LP substrate. Lyso-LP formed by Lit through intramolecular migration of the SN2 acyl chain produces a weak TLR2 ligand (↓), while N-acetylation to form Ac-LP by an unknown process does not significantly change the high intrinsic TLR2 (↑) activity of DA-LP. (B) Heat-killed aliquots of B. subtilis cultures were serially diluted and applied to HEK-Blue hTLR2 reporter cells encoding NF-κB-inducible secreted alkaline phosphatase. Data represent the average of three biological replicates for B. subtilis wild type (Wt, Ac-LP), with the flagella deleted (GKM1755 Δhag, Ac-LP) and with heterologous expression of lit from B. cereus using either the native (TXM1762, Δhag Pnat-lit, Ac-LP/lyso-LP mixed chemotype population) or a strong (GKM1757, Δhag Ppen-lit, Ac-LP/lyso-LP mixed chemotype population) promoter
Paper: Lipoprotein N-terminal modification in Bacillus: a new paradigm for extracellular acetylation and species-dependent Toll-like receptor 2 immunomodulation. Gloria Komazin, et al. mBio. 2025 Aug;16(8). PMC12345273, F1
Pathway figure: Biosynthesis and TLR2 activation by Ac-LP and lyso-LP chemotypes in Bacillus sp
